Organism: Vibrio salmonicida LFI1238
Source: RegPrecise 3
Regulator type: Transcription factor
Regulation mode: repressor
Size: 2 genes in 1 operons
Method: comparative genomics reconstruction; positions are relative to the first gene's start codon

Regulated operons:
- treB-treC. Site: AAATGGGAACATTCCCATCA at -52 (score 6.6). Genes: treB (VSAL_II0577): PTS system, trehalose-specific IIB component (EC 2.7.1.69) / PTS system, trehalose-specific IIC component (EC 2.7.1.69); treC (VSAL_II0578): Trehalose-6-phosphate hydrolase (EC 3.2.1.93).

Regulon: TreR regulon
Biological process: Trehalose utilization
Effector: Trehalose-6-phosphate
Regulator family: LacI
Regulator locus tag: VSAL_II0576
Regulog: TreR - Vibrionales
